Possible Homo sapiens genes, matched automatically to the figure's text: C3, CTNNB1, CP, TNF, RPE

Caption: (a) An aberrantly reactivated complement-microglial axis promotes neurodegenerative phenotypes in the CNS. A hallmark of several neurological disorders is the complement-driven polarization of microglia and astrocytes towards proinflammatory phenotypes (A1 astrocytes) which impair synaptogenesis and compromise neuronal survival, as depicted herein and detailed in the text. (b) C1q promotes aging-related inflammation and tissue injury. C1q triggers the canonical Wnt pathway, independently of complement activation, by binding to the Wnt receptor Frizzled (Fz) and promoting the C1s-dependent cleavage of the Wnt coreceptor, LDL receptor-related protein 6 (LRP6). C1q-dependent enhancement of Wnt signaling accelerates fibrotic changes and impairs tissue regenerative responses (e.g., muscle repair). (c) Factor H promotes subretinal inflammation in age-related macular degeneration (AMD). Under steady-state conditions, phagocytic cells are constantly eliminated in the subretinal space through a homeostatic mechanism involving the interaction of TSP-1 with integrin-associated CD47 on subretinal phagocytes. The AMD-associated FH variant (H402) potently inhibits the CD47-driven elimination of phagocytes, presumably by binding more effectively to CR3 than the non-risk isoform, thereby fueling chronic subretinal inflammation. Abbreviations: RPE, retinal pigmented epithelium; BM, Bruch's membrane; Mφ, macrophage; TSP-1, thrombospondin-1; IAP, integrin-associated protein.
Paper: Novel Mechanisms and Functions of Complement. George Hajishengallis, et al. Nat Immunol. ;18(12):1288-1298. PMC5706779, F3
Pathway figure: Novel Mechanisms and Functions of Complement
